Pathway figure: Apolipoprotein E and its receptors in Alzheimer’s disease: pathways, pathogenesis and therapy
Paper: Apolipoprotein E and its receptors in Alzheimer’s disease: pathways, pathogenesis and therapy. Guojun Bu. Nat Rev Neurosci. ;10(5):333-344. PMC2908393, F5
Automatic matches of the figure's words to Homo sapiens gene names (unchecked): APOE, LRP1, LDLR, ABCA1

Caption: ApoE, secreted by astrocytes, assembles cholesterol and other lipids into lipoprotein particles. The ATP-binding cassette transporter subfamily A member 1 (ABCA1) at the plasma membrane transports and loads lipids to apoE. Liver X receptors (LXRs) increase the expression of both ABCA1 and apoE. ApoE/lipoprotein particles may undergo modifications such as recruiting oligodendrocyte-specific lipids and additional apoE molecules prior to binding to neuronal apoE receptors LRP1/LDLR or being transported to the cerebrospinal fluid (CSF). Cholesterol and other lipids transported to neurons play important roles in synaptic formation and repair (see main text for details). The inset shows the main components of apoE/lipoprotein particles: cholesterol, cholesterol esters and phospholipids.
